AGN 193109
Gallus gallus, Comparative Toxicogenomics Database, MeSH C096920

Interactions in context:
- AGN 193109 inhibits the reaction [Dexamethasone results in decreased expression of DES protein] (PMID 34464682)
- AGN 193109 inhibits the reaction [Dexamethasone results in decreased expression of MYH1E protein] (PMID 34464682)
